Pathway figure: Mapping the 12 pairs of genes, which are positively correlated in all 12 types of cancer, into the tryptophan metabolic pathway
Paper: Alteration in Gene Pair Correlations in Tryptophan Metabolism as a Hallmark in Cancer Diagnosis. Meena Kishore Sakharkar, et al. Int J Tryptophan Res. 2020;13:1178646920977013. PMC7734567, F2
Candidate Homo sapiens genes, from OCR of the figure and alias matching: AOX1, INMT, CAT, EHHADH, DLD, GCDH, DLST, ACAT2, HADHA, DHTKD1
